COPS3: pathway-derived functional interactions
Reactome functional interaction network. Organism: Homo sapiens.

COPS3 acts on [catalysis, same complex] CUL4A, CUL4B, DDB1, DDB2, ERCC8, RBX1.
COPS3 acts on [catalysis] ANKRD9, ASB1, ASB10, ASB11, ASB12, ASB13, ASB14, ASB15, ASB16, ASB17, ASB18, ASB2, ASB3, ASB4, ASB5, ASB6, ASB7, ASB8, ASB9, BTBD1, BTBD6, BTRC, CCDC22, CCNF, CISH, COMMD1, COP1, CUL1, CUL2, CUL3, CUL5, DCAF10, DCAF11, DCAF13, DCAF16, DCAF17, DCAF4, DCAF5, DCAF6, DCAF7, DCAF8, DCUN1D1, DDA1, DTL, ELOB, ELOC, FBXL12, FBXL13, FBXL14, FBXL15, FBXL16, FBXL18, FBXL19, FBXL20, FBXL21P, FBXL22, FBXL3, FBXL4, FBXL5, FBXL7, FBXL8, FBXO10, FBXO11, FBXO15, FBXO17, FBXO2, FBXO21, FBXO22, FBXO27, FBXO30, FBXO31, FBXO32, FBXO4, FBXO40, FBXO41, FBXO44, FBXO6, FBXO7, FBXO9, FBXW10, FBXW11, FBXW12, FBXW2, FBXW4, FBXW5, FBXW7, FBXW8, FBXW9, FEM1A, FEM1B, FEM1C, GAN, KBTBD13, KBTBD6, KBTBD7, KBTBD8, KCTD6, KCTD7, KEAP1, KLHL11, KLHL13, KLHL2, KLHL20, KLHL21, KLHL22, KLHL25, KLHL3, KLHL41, KLHL42, KLHL5, KLHL9, LMO7, LRR1, LRRC41, NEURL2, RBBP5, RBBP7, RNF7, SKP1, SKP2, SOCS2, SOCS3, SOCS5, SOCS6, SPSB1, SPSB2, SPSB3, SPSB4, TULP4, VHL, WDR5, WDTC1, WSB1, WSB2, ZBTB16.
COPS3 is acted on by [activation] ACTB, ACTL6A, ACTR5, ACTR8, INO80, INO80B, INO80C, INO80D, INO80E, MCRS1, NFRKB, RUVBL1, TFPT, YY1.
COPS3 is functionally linked, without direction, to [same complex, shared input] STON2, TOR1A.
COPS3 is functionally linked, without direction, to [same complex] COPS2, COPS4, COPS5, COPS6, COPS7A, COPS7B, COPS8, GPS1.
COPS3 is functionally linked, without direction, to [shared input] CCNH, CDK7, CETN2, ERCC2, ERCC3, ERCC6, GTF2H1, GTF2H2, GTF2H3, GTF2H4, GTF2H5, MNAT1, POLR2A, POLR2B, POLR2C, POLR2D, POLR2E, POLR2F, POLR2G, POLR2H, POLR2I, POLR2J, POLR2K, POLR2L, RAD23B, XPC.